MKNK1: pathway-derived functional interactions
Reactome functional interaction network. Organism: Homo sapiens.

MKNK1 acts on [activation] EIF4E, PLA2G4A.
MKNK1 acts on [catalysis] PPP2CA, PPP2CB, PPP2R1A, SPRY2.
MKNK1 is acted on by [catalysis, same complex, shared input] MAPK11, MAPK14.
MKNK1 is acted on by [catalysis] MAPK12, MAPK13, MAPK15, MAPK3, MAPK6, MAPK7.